Organism: Salmonella schwarzengrund (strain CVM19633)

Sub-pathway: ppGpp from GTP
Step 2 of 2: Guanosine-5'-triphosphate,3'-diphosphate pyrophosphatase, gene gppA (SeSA_A4125), UniProt B4TNT2, EC 3.6.1.40
  guanosine 3'-diphosphate 5'-triphosphate + H2O = guanosine 3',5'-bis(diphosphate) + phosphate + H(+) [RHEA:13073]
  Evidence for the pathway: by sequence model

Pathway: ppGpp biosynthesis (purine metabolism) in Salmonella schwarzengrund (strain CVM19633).
